A drug

Properties
Formula: C42H70O35. C23H27N3O4. HCl
Exact mass: 1579.5466
Mol weight: 1580.92

Efficacy
Anti-ulcerative

Class
Gastrointestinal agent
DG01975  Agents for peptic ulcer
DG02008  Gastric mucosal protectant

This drug is Benexate hydrochloride betadex (JAN).
KEGG drug D02452
Also called: Ulgut (TN)

Classification
Therapeutic category of drugs in Japan > 2  Agents affecting individual organs > 23  Digestive organ agents > 232  Peptic ulcer agents > 2329  Others
Drug groups > Gastrointestinal agent > DG01975  Agents for peptic ulcer > DG02008  Gastric mucosal protectant > DG01877  Benexate

Comment
Therapeutic category: 2329
Chemical structure group: DG01877
Product (DG01877): D02452<JP>

Cross-references
CAS: 91574-91-3
PubChem: 7849509
LigandBox: D02452
J-GLOBAL: J1.423.936G
